Kdsr, 3-ketodihydrosphingosine reductase (Mus musculus)
=======================================================

Lipid-related gene in the LIPID MAPS Proteome Database (LMP001759). Gene ID 70750. UniProt Q6GV12.

Synonyms: 6330410P18Rik; 9430079B08Rik; Fvt1
Alternate names: 3-ketodihydrosphingosine reductase; FVT-1; KDS reductase; 3-dehydrosphinganine reductase; follicular lymphoma variant translocation 1; follicular variant translocation protein 1 homolog
Map Location: 1 E2.1 1
EC Number: 1.1.1.102
Catalytic Activity: Sphinganine + NADP(+) = 3-dehydrosphinganine + NADPH.
Function: Catalyzes the reduction of 3-ketodihydrosphingosine (KDS) to dihydrosphingosine (DHS). {ECO:0000269 PubMed:15328338}.
Pathway: Lipid metabolism; sphingolipid metabolism.
Similarity: Belongs to the short-chain dehydrogenases/reductases (SDR) family. {ECO:0000305}.
Subcellular Location: Endoplasmic reticulum membrane; Multi-pass membrane protein.
KEGG pathways: Sphingolipid metabolism
BioCyc pathways: ceramide biosynthesis
GO function: 3-dehydrosphinganine reductase activity (ISO)
GO process: 3-keto-sphinganine metabolic process (ISO); sphingolipid biosynthetic process (IGI)
GO component: endoplasmic reticulum (ISO); integral component of membrane (IEA)
Domains: Glucose/ribitol dehydrogenase; NAD(P)-binding domain; Short-chain dehydrogenase/reductase SDR; Short-chain dehydrogenase/reductase, conserved site